# Ureteral Calculi
Organism: Homo sapiens
Source: DisGeNet, disease

Members (4):
1. CAT, GSR, GSTP1, SOD1